Candidate Homo sapiens genes, from OCR of the figure and alias matching: CCS, SOD1, COX17, ATOX1, ATP7A, ATP7B

Caption: Copper homeostasis within the human body. (A) The Cu2+ in the diet is reduced to Cu+ within the intestinal lumen through the STEAP/DCYTB enzyme on the brush border membrane. The partner protein ATOX1 transports Cu+ to the trans-Golgi network and is then pumped into the portal vein circulation by ATP7A. (B) The copper in the portal vein blood (bound to albumin/transcuprin) enters the liver cells through the CTR1 channel. Copper is delivered to SOD1 by CCS and exerts antioxidant functions. Copper is transported by COX17 to the mitochondria and enters cytochrome c oxidase (CCO) to ensure the function of the respiratory chain. When copper is excessive, ATP7B translocates to the bile duct membrane and pumps copper into the bile for excretion. (C) Copper is mainly excreted through the bile pathway of the liver. A very small amount of copper can be excreted through urine, sweat, feces and other means
Paper: Cuproptosis: Biomarkers, Mechanisms and Treatments in Diseases. Shuhui Wang, et al. Molecules. 2026 Feb;31(3). PMC12898479, F2
Pathway figure: Copper homeostasis within the human body
